Siroheme biosynthesis in Escherichia coli O157:H7 (strain EC4115 / EHEC)

Class: Porphyrin-containing compound metabolism

Sub-pathway: precorrin-2 from uroporphyrinogen III
Step 1 of 1: Siroheme synthase, gene cysG (ECH74115_4679), UniProt B5YTS6, EC 2.1.1.107, 1.3.1.76, 4.99.1.4
  uroporphyrinogen III + 2 S-adenosyl-L-methionine = precorrin-2 + 2 S-adenosyl-L-homocysteine + H(+) [RHEA:32459]
  precorrin-2 + NAD(+) = sirohydrochlorin + NADH + 2 H(+) [RHEA:15613]
  siroheme + 2 H(+) = sirohydrochlorin + Fe(2+) [RHEA:24360]
  Evidence for the pathway: by sequence model

Sub-pathway: sirohydrochlorin from precorrin-2
Step 1 of 1: Siroheme synthase, gene cysG (ECH74115_4679), UniProt B5YTS6, EC 2.1.1.107, 1.3.1.76, 4.99.1.4
  uroporphyrinogen III + 2 S-adenosyl-L-methionine = precorrin-2 + 2 S-adenosyl-L-homocysteine + H(+) [RHEA:32459]
  precorrin-2 + NAD(+) = sirohydrochlorin + NADH + 2 H(+) [RHEA:15613]
  siroheme + 2 H(+) = sirohydrochlorin + Fe(2+) [RHEA:24360]
  Function: Multifunctional enzyme that catalyzes the SAM-dependent methylations of uroporphyrinogen III at position C-2 and C-7 to form precorrin-2 via precorrin-1. Then it catalyzes the NAD-dependent ring dehydrogenation of precorrin-2 to yield sirohydrochlorin. Finally, it catalyzes the ferrochelation of sirohydrochlorin to yield siroheme.
  Evidence for the pathway: by sequence model

Sub-pathway: siroheme from sirohydrochlorin
Step 1 of 1: Siroheme synthase, gene cysG (ECH74115_4679), UniProt B5YTS6, EC 2.1.1.107, 1.3.1.76, 4.99.1.4
  uroporphyrinogen III + 2 S-adenosyl-L-methionine = precorrin-2 + 2 S-adenosyl-L-homocysteine + H(+) [RHEA:32459]
  precorrin-2 + NAD(+) = sirohydrochlorin + NADH + 2 H(+) [RHEA:15613]
  siroheme + 2 H(+) = sirohydrochlorin + Fe(2+) [RHEA:24360]
  Evidence for the pathway: by sequence model
